CLN1 (SGD:S000004812)
Organism: Saccharomyces cerevisiae S288C
Type: Gene Ontology causal activity model

Annotated activities:
- CLN1 has cyclin-dependent protein serine/threonine kinase regulator activity [direct assay: PMID 10409718]
- CLN1 acts in traversing start control point of mitotic cell cycle [genetic interaction: PMID 2574633]
Other statements:
- CLN1 (located in cytoplasm) [direct assay: PMID 11080155]
- CLN1 (located in nucleus) [direct assay: PMID 11080155]